ME2 (Homo sapiens): relations recorded in Recon X
Pathway Commons derived these pairs by rule from the database's reactions. Any PMIDs belong to those reactions, and may not test the pair.

ME2 catalyses a step that follows the step catalysed by FASN [PMID 1993674, 4424886, 4441366, 5099217, 8329439, 10585886 and 3 more]; FH [PMID 409634, 1993674, 7757881, 8200987, 12121650, 12962632 and 10 more]; MDH2 [PMID 1993674, 9933076, 15565635, 20167786]; SLC25A10 [PMID 1993674, 4441366, 7757881, 10585886, 12121650, 12962632 and 5 more]; SLC25A11 [PMID 1993674, 4687397, 7757881, 8597574, 12121650, 12962632 and 8 more].
ME2 catalyses a step that precedes the step catalysed by ALDH4A1 [PMID 454616, 1993674, 2088925, 15663181]; CTPS1 [PMID 1296212, 1993674, 3003500, 4762917, 4797019, 4822504 and 2 more]; CTPS2 [PMID 1296212, 1993674, 3003500, 4762917, 4797019, 4822504 and 2 more]; DLD [PMID 1993674, 7757881, 12121650, 12372595, 12651851, 12962632 and 6 more]; LDHA [PMID 1993674, 9927705, 11276087, 15987839]; PC [PMID 1993674, 4826475, 6548474, 7757881, 9585002, 10229653 and 11 more]; PDHA1 [PMID 1993674, 7757881, 12121650, 12372595, 12651851, 12962632 and 6 more]; PDHA2 [PMID 1993674, 7757881, 12121650, 12372595, 12651851, 12962632 and 6 more]; PDHB [PMID 1993674, 7757881, 12121650, 12372595, 12651851, 12962632 and 6 more]; PDHX [PMID 1993674, 7757881, 12121650, 12372595, 12651851, 12962632 and 6 more].
ME2 controls consumption of (S)-malate(2-) [PMID 1993674, 7757881, 12121650, 12962632, 14596586, 23284632 and 2 more].
ME2 controls production of pyruvate [PMID 1993674, 7757881, 12121650, 12962632, 14596586, 23284632 and 2 more].